TAF4
Organism: Homo sapiens
Identifier: O00268
Protein name: Transcription initiation factor TFIID subunit 4

Regulation collected from pathway and interaction resources:
TAF1 (Transcription initiation factor TFIID subunit 1) acts on TAF4 [HINT, HPRD, PhosphoPoint, Wang; PMID 11564872, 35271311, 14580349]
CREM (cAMP-responsive element modulator) induces transcription of TAF4 [ExTRI, TRRUST, DoRothEA confidence D; PMID 10409662]
Binding partners, no direction known: CBX3 [HPRD, LMPID; PMID 11959914]; CBX5 [HPRD, Lit-BM-17; PMID 11959914]; GTF2A1 [HINT, HPRD, Wang; PMID 33795473, 36201575, 11564872]; GTF2A2 [HINT, HPRD, Wang; PMID 11564872, 30442764, 33795473, 33958484, 36201575, 38127763]; GTF2E2 [HINT, Wang; PMID 33795473, 33958484, 36201575, 38127763]; HTT [HPRD, Lit-BM-17, SPIKE; PMID 11988536, 16713569]; SP1 [BioGRID, HPRD, Lit-BM-17; PMID 9742090, 11988536]; TAF10 [HINT, HPRD, Wang; PMID 14580349, 23292512, 30442764, 33795473, 33958484, 36201575, 38127763, 9603525]; TAF11 [HINT, HPRD, Wang; PMID 30442764, 33795473, 33958484, 36201575, 38127763, 14580349]; TAF12 [BioGRID, DIP, HINT, HPRD, IntAct, Lit-BM-17, MPPI, SPIKE, Wang; PMID 12237304, 23292512, 10594036, 11564872, 15601843, 30442764, 33795473, 33958484, 33961781, 35271311, 36201575, 38127763, 14580349, 17145710]; TAF13 [HINT, Wang; PMID 33795473, 33958484, 36201575, 38127763]; TAF5 [HINT, HPRD, Wang; PMID 23292512, 30442764, 33795473, 33958484, 36201575, 38127763, 14580349]; TAF6 [HINT, HPRD, Wang; PMID 23292512, 33795473, 33958484, 36201575, 38127763, 14580349]; TAF8 [HINT, HPRD, Lit-BM-17; PMID 11564872, 23292512, 30442764, 33795473, 33958484, 33961781, 36201575, 38127763, 14580349, 26186194]; TAF9 [HINT, HPRD, Wang; PMID 14580349, 23292512, 30442764, 33795473, 33958484, 36201575, 38127763]; TBP [HINT, Wang; PMID 10373431, 19240132, 30442764, 33795473, 33958484, 35271311, 36201575, 38127763, 9603525, 9674425]

Intercellular roles and location: intracellular